A KEGG ortholog group

Functional classification
  KEGG Orthology (KO) > Not Included in Pathway or Brite > Unclassified: metabolism > Enzymes with EC numbers
  Enzymes > 1. Oxidoreductases > 1.3  Acting on the CH-CH group of donors > 1.3.1  With NAD+ or NADP+ as acceptor > 1.3.1.108  caffeoyl-CoA reductase

The ortholog described above: caffeyl-CoA reductase-Etf complex subunit CarC
KEGG ortholog K22430
Symbol: carC
EC: 1.3.1.108

Cross-references
  COG: COG1960

References
  Bertsch J et al. An electron-bifurcating caffeyl-CoA reductase. J Biol Chem 288:11304-11 (2013) doi:10.1074/jbc.M112.444919
